CEP170P1 (Homo sapiens): relations recorded in Comparative Toxicogenomics Database
This database curates links between chemicals and genes. Its gene-to-gene pairs are inferred by rule, often only because both genes are linked to the same chemical, so the cited papers may not show a direct effect.

CEP170P1 is affected by CGP 52608 [PMID 28238834]; aflatoxin B1 [PMID 27153756]; aristolochic acid A [PMID 33212167]; beauvericin [PMID 32407736]; bisphenol A [PMID 31715268]; enniatin [PMID 32407736]; valproic acid [PMID 29154799].
CEP170P1 is in a complex with RORA.